Compound: Pinobanksin
KEGG compound C09826
Also called: 3,5,7-Trihydroxyflavanone

Properties
* Formula: C15H12O5
* Exact mass: 272.0685
* Mol weight: 272.25

Reactions
* Pinocembrin + 2-Oxoglutarate + Oxygen <=> Pinobanksin + Succinate + CO2 (R07993, EC 1.14.11.9)
* Pinobanksin <=> Pinobanksin 3-O-acetate (R08028)
* Pinobanksin + 2-Oxoglutarate + Oxygen <=> Galangin + Succinate + CO2 + H2O (R08082, EC 1.14.20.6)

Pathways
* Flavonoid biosynthesis (map00941)

Classification
* Lipids > PK  Polyketides > PK12 Flavonoids > PK1214 Flavanones
* Phytochemical compounds > Flavonoids > Flavonoids > Dihyroflavonols

Cross-references
* CAS: 548-82-3
* PubChem: 12014
* ChEBI: 28103
* KNApSAcK: C00000991
* NIKKAJI: J257.661I
